A KEGG ortholog group

Pathways:
* Hippo signaling pathway (map04390)
* Hippo signaling pathway - multiple species (map04392)

Name of this ortholog: FERM domain-containing protein 1
KEGG ortholog K16821
Symbol: FRMD1

Genes in model organisms:
* Homo sapiens (human): FRMD1
* Rattus norvegicus (rat): Frmd1
* Danio rerio (zebrafish): zgc:172136

References:
* Tepass U. FERM proteins in animal morphogenesis. Curr Opin Genet Dev 19:357-67 (2009) doi:10.1016/j.gde.2009.05.006
